Reactions and enzymes of one metabolic pathway
- maleate isomerase (EC 5.2.1.1): Maleate = fumarate
   note: natural substrates
   ids: KEGG R01087; MetaCyc MALEATE-ISOMERASE-RXN; SABIO-RK 1349; BRENDA BR208
- 2-oxoacid oxidoreductase (ferredoxin) (EC 1.2.7.11); 2-oxoglutarate synthase (EC 1.2.7.3): 2-oxoglutarate + CoA + 2 oxidized ferredoxin = succinyl-CoA + CO2 + 2 reduced ferredoxin + 2 H+
   note: natural substrates, generic, protein
   ids: KEGG R01197; MetaCyc 2-OXOGLUTARATE-SYNTHASE-RXN; BRENDA BR50765
- succinyl-CoA:acetate CoA-transferase (EC 2.8.3.18); 3-oxoacid CoA-transferase (EC 2.8.3.5) [Homo sapiens OXCT1, OXCT2; Mus musculus Oxct2a, Oxct2b, Oxct1; Bacillus subtilis subsp. subtilis str. 168 scoA, scoB]: succinyl-CoA + acetoacetate = succinate + acetoacetyl-CoA
   note: natural substrates
   ids: KEGG R00410; MetaCyc RXNI-2; SABIO-RK 867; BRENDA BS360598
- isocitrate dehydrogenase (NADP+) (EC 1.1.1.42) [Homo sapiens IDH1, IDH2; Mus musculus Idh1, Idh2; Saccharomyces cerevisiae S288C IDP2, IDP3, IDP1; Escherichia coli K-12 icd; Arabidopsis thaliana CICDH, At5g14590, ICDH; Bacillus subtilis subsp. subtilis str. 168 icd]: D-isocitrate + NADP+ = 2-oxoglutarate + CO2 + NADPH
   note: natural substrates
   ids: MetaCyc ISOCITDEH-RXN; SABIO-RK 14842,15247; BRENDA BS370920
- isocitrate lyase (EC 4.1.3.1) [Saccharomyces cerevisiae S288C ICL1; Escherichia coli K-12 aceA; Arabidopsis thaliana ICL]: (2R,3S)-isocitrate = succinate + glyoxylate
   note: natural substrates
   ids: MetaCyc ISOCIT-CLEAV-RXN; SABIO-RK 14841; BRENDA BS380792
- isocitrate-homoisocitrate dehydrogenase (EC 1.1.1.286); isocitrate dehydrogenase (NAD+) (EC 1.1.1.41) [Homo sapiens IDH3A; Mus musculus Idh3a; Saccharomyces cerevisiae S288C IDH1, IDH2; Arabidopsis thaliana IDH5, IDH6]; isocitrate dehydrogenase (NADP+) (EC 1.1.1.42) [Homo sapiens IDH1, IDH2; Mus musculus Idh1, Idh2; Saccharomyces cerevisiae S288C IDP2, IDP3, IDP1; Escherichia coli K-12 icd; Arabidopsis thaliana CICDH, At5g14590, ICDH; Bacillus subtilis subsp. subtilis str. 168 icd]; homoisocitrate dehydrogenase (EC 1.1.1.87) [Saccharomyces cerevisiae S288C LYS12]: isocitrate + NAD+ = 2-oxoglutarate + CO2 + NADH + H+
   note: natural substrates
   ids: KEGG R00709; SABIO-RK 270; BRENDA BR29304
- isocitrate dehydrogenase (NAD+) (EC 1.1.1.41) [Homo sapiens IDH3A; Mus musculus Idh3a; Saccharomyces cerevisiae S288C IDH1, IDH2; Arabidopsis thaliana IDH5, IDH6]; isocitrate dehydrogenase (NADP+) (EC 1.1.1.42) [Homo sapiens IDH1, IDH2; Mus musculus Idh1, Idh2; Saccharomyces cerevisiae S288C IDP2, IDP3, IDP1; Escherichia coli K-12 icd; Arabidopsis thaliana CICDH, At5g14590, ICDH; Bacillus subtilis subsp. subtilis str. 168 icd]; homoisocitrate dehydrogenase (EC 1.1.1.87) [Saccharomyces cerevisiae S288C LYS12]: isocitrate + NADP+ = 2-oxoglutarate + CO2 + NADPH + H+
   note: two-step reaction (see R01899+R00268); natural substrates
   ids: KEGG R00267; SABIO-RK 269; BRENDA BR29305
- aconitate hydratase (EC 4.2.1.3) [Homo sapiens ACO1, ACO2; Mus musculus Aco1, Aco2; Saccharomyces cerevisiae S288C ACO1; Escherichia coli K-12 acnA, acnB, prpD; Arabidopsis thaliana ACO1, ACO2, ACO3; Bacillus subtilis subsp. subtilis str. 168 citB]: isocitrate = cis-aconitate + H2O
   note: natural substrates
   ids: KEGG R01900; SABIO-RK 273; BRENDA BS18708
- malate dehydrogenase (quinone) (EC 1.1.5.4) [Escherichia coli K-12 mqo]: (S)-malate + a quinone = oxaloacetate + reduced quinone
   note: natural substrates
   ids: KEGG R00361; BRENDA BR49054,BS421758
- succinate dehydrogenase (EC 1.3.5.1) [Homo sapiens SDHA, SDHB; Mus musculus Sdha, Sdhb; Saccharomyces cerevisiae S288C SDH1, SDH2, YJL045W; Escherichia coli K-12 frdA, frdB, sdhA, sdhB; Arabidopsis thaliana SDH1-1, SDH1-2, SDH2-1, SDH2-2, SDH2-3; Bacillus subtilis subsp. subtilis str. 168 sdhA, sdhB]: succinate + a quinone = fumarate + a quinol
   note: electron transport complex II; natural substrates, multi-step reaction
   ids: KEGG R02164; BRENDA BR49374
- malate dehydrogenase (quinone) (EC 1.1.5.4) [Escherichia coli K-12 mqo]: (S)-malate + acceptor = oxaloacetate + reduced acceptor
   note: natural substrates, generic
   ids: BRENDA BS402298
- propionate CoA-transferase (EC 2.8.3.1); succinyl-CoA:acetate CoA-transferase (EC 2.8.3.18); propanoyl-CoA:succinate CoA transferase (EC 2.8.3.27) [Escherichia coli K-12 scpC]; acetate CoA-transferase (EC 2.8.3.8) [Escherichia coli K-12 atoA, atoD, ydiF]: succinyl-CoA + acetate = acetyl-CoA + succinate
   note: natural substrates
   ids: MetaCyc RXN-8807; SABIO-RK 14383; BRENDA BR50544
- succinate-CoA ligase (GDP-forming) (EC 6.2.1.4) [Homo sapiens SUCLG1, SUCLG2; Mus musculus Suclg1, Suclg2]: GTP + succinate + CoA = GDP + phosphate + succinyl-CoA
   note: natural substrates
   ids: KEGG R00432; MetaCyc SUCCINATE--COA-LIGASE-GDP-FORMING-RXN; SABIO-RK 259; BRENDA BR87
- acetate-CoA ligase (ADP-forming) (EC 6.2.1.13); succinate-CoA ligase (GDP-forming) (EC 6.2.1.4) [Homo sapiens SUCLG1, SUCLG2; Mus musculus Suclg1, Suclg2]; succinate-CoA ligase (ADP-forming) (EC 6.2.1.5) [Homo sapiens SUCLG1, SUCLA2; Mus musculus Suclg1, Sucla2; Saccharomyces cerevisiae S288C LSC1, LSC2; Escherichia coli K-12 sucC, sucD; Arabidopsis thaliana At5g08300, At5g23250, At2g20420; Bacillus subtilis subsp. subtilis str. 168 sucC, sucD]: ATP + succinate + CoA = ADP + phosphate + succinyl-CoA
   note: natural substrates
   ids: KEGG R00405; MetaCyc SUCCCOASYN-RXN; SABIO-RK 260; BRENDA BR88
- fumarate reductase (NADH) (EC 1.3.1.6) [Saccharomyces cerevisiae S288C FRD1, OSM1]; succinate dehydrogenase (EC 1.3.5.1) [Homo sapiens SDHA, SDHB; Mus musculus Sdha, Sdhb; Saccharomyces cerevisiae S288C SDH1, SDH2, YJL045W; Escherichia coli K-12 frdA, frdB, sdhA, sdhB; Arabidopsis thaliana SDH1-1, SDH1-2, SDH2-1, SDH2-2, SDH2-3; Bacillus subtilis subsp. subtilis str. 168 sdhA, sdhB]; no enzyme assigned: succinate + FAD = fumarate + FADH2
   note: natural substrates
   ids: KEGG R00408; SABIO-RK 865; BRENDA BS413615
- 2-oxoglutarate dehydrogenase system (EC 1.2.1.105); oxoglutarate dehydrogenase (succinyl-transferring) (EC 1.2.4.2) [Homo sapiens OGDH, OGDHL; Mus musculus Ogdh; Saccharomyces cerevisiae S288C KGD1; Escherichia coli K-12 sucA; Bacillus subtilis subsp. subtilis str. 168 odhA]; 3-methyl-2-oxobutanoate dehydrogenase (2-methylpropanoyl-transferring) (EC 1.2.4.4) [Homo sapiens BCKDHA, BCKDHB; Mus musculus Bckdha, Bckdhb; Arabidopsis thaliana At1g21400, At5g09300, BCDH BETA1, DIN4; Bacillus subtilis subsp. subtilis str. 168 bfmBAA, bfmBAB]: 2-oxoglutarate + CoA + NAD+ = succinyl-CoA + CO2 + NADH
   note: multienzyme system: ec 1.2.4.2, ec 2.3.1.61 and ec 1.8.1.4   multi-step reaction (see R01700+R02570+R07618); This reaction sums up the three reactions that are catalyzed by the |FRAME: PWY-5084 "2-oxoglutarate dehydrogenase complex"|.; natural substrates, multi-step reaction
   ids: KEGG R08549; MetaCyc 2OXOGLUTARATEDEH-RXN; SABIO-RK 8163; BRENDA BR53166
- malate synthase (EC 2.3.3.9) [Homo sapiens CLYBL; Mus musculus Clybl; Saccharomyces cerevisiae S288C MLS1, DAL7; Escherichia coli K-12 aceB, glcB; Arabidopsis thaliana MLS]; isocitrate lyase (EC 4.1.3.1) [Saccharomyces cerevisiae S288C ICL1; Escherichia coli K-12 aceA; Arabidopsis thaliana ICL]: acetyl-CoA + glyoxylate + H2O = (S)-malate + CoA
   note: natural substrates
   ids: KEGG R00472; MetaCyc MALSYN-RXN; SABIO-RK 152; BRENDA BR47548,BS381320
- citrate (Si)-synthase (EC 2.3.3.1) [Homo sapiens CS; Mus musculus Cs; Saccharomyces cerevisiae S288C CIT1, CIT3]; homocitrate synthase (EC 2.3.3.14) [Saccharomyces cerevisiae S288C LYS20, LYS21]; citrate synthase (unknown stereospecificity) (EC 2.3.3.16) [Saccharomyces cerevisiae S288C CIT2; Escherichia coli K-12 gltA, prpC; Arabidopsis thaliana CSY1, CSY2, CSY3, CSY4, CSY5; Bacillus subtilis subsp. subtilis str. 168 citZ, citA, mmgD]; citrate (Re)-synthase (EC 2.3.3.3): acetyl-CoA + H2O + oxaloacetate = citrate + CoA
   note: (pro-S)-carboxymethyl-forming (ec 2.3.3.1)   (pro-R)-carboxymethyl-forming (ec 2.3.3.3)   unknown stereospecificity (ec 2.3.3.16); The mammalian citrate synthase is located solely in the mitochondrial matrix. Citrate enters the mitochondrial matrix to react with the enzyme. Experiments done in rat liver indicate that this reaction is physiologically irreversible |CITS: [7060582]|. The reaction occurs in peroxisome in fungi |CITS: [1897942]| and plants |CITS: [15923350]| and in bacterial cytosol |CITS: [4211224]|.; natural substrates
   ids: KEGG R00351; MetaCyc CITSYN-RXN; SABIO-RK 267; BRENDA BR44118
- ATP citrate synthase (EC 2.3.3.8) [Homo sapiens ACLY; Mus musculus Acly; Arabidopsis thaliana ACLA-1, ACLA-2, ACLA-3, ACLB-1, ACLB-2]: ADP + phosphate + acetyl-CoA + oxaloacetate = ATP + citrate + CoA
   note: multi-step reaction (see R01322+R00354); natural substrates, multi-step reaction
   ids: KEGG R00352; MetaCyc ATP-CITRATE-PRO-S--LYASE-RXN; SABIO-RK 266; BRENDA BR44130
- citrate CoA-transferase (EC 2.8.3.10) [Escherichia coli K-12 citF]: acetyl-CoA + citrate = acetate + (3S)-citryl-CoA
   note: natural substrates
   ids: KEGG R01323; MetaCyc 2.8.3.10-RXN; BRENDA BR47921
- L-lactate dehydrogenase (EC 1.1.1.27) [Homo sapiens LDHAL6A, LDHAL6B, LDHA, LDHB, LDHC; Mus musculus Ldha, Ldhb, Ldhc; Bacillus subtilis subsp. subtilis str. 168 ldh]; D-lactate dehydrogenase (EC 1.1.1.28) [Escherichia coli K-12 ldhA]; malate dehydrogenase [NAD(P)+] (EC 1.1.1.299); L-2-hydroxycarboxylate dehydrogenase (NAD+) (EC 1.1.1.337); malate dehydrogenase (EC 1.1.1.37) [Homo sapiens MDH1, MDH2, PHGDH; Mus musculus Mdh1, Mdh2; Saccharomyces cerevisiae S288C MDH2, MDH1, MDH3; Escherichia coli K-12 mdh; Arabidopsis thaliana MDH1, MDH2, MDH3, At1g53240, At3g15020, At3g47520, PMDH1, PMDH2; Bacillus subtilis subsp. subtilis str. 168 mdh]; L-2-hydroxycarboxylate dehydrogenase [NAD(P)+] (EC 1.1.1.375); malate dehydrogenase (oxaloacetate-decarboxylating) (EC 1.1.1.38) [Homo sapiens ME2; Mus musculus Me2; Saccharomyces cerevisiae S288C MAE1; Escherichia coli K-12 maeA; Bacillus subtilis subsp. subtilis str. 168 mleA, maeA, malS]; hydroxypyruvate reductase (EC 1.1.1.81) [Homo sapiens GRHPR; Mus musculus Grhpr; Saccharomyces cerevisiae S288C GOR1; Escherichia coli K-12 ghrA, ghrB; Arabidopsis thaliana HPR2, HPR3]; malate dehydrogenase (NADP+) (EC 1.1.1.82) [Arabidopsis thaliana At5g58330]; 3-isopropylmalate dehydrogenase (EC 1.1.1.85) [Saccharomyces cerevisiae S288C LEU2; Escherichia coli K-12 leuB; Arabidopsis thaliana IMDH1, IMDH2, IMDH3; Bacillus subtilis subsp. subtilis str. 168 leuB]; phosphoglycerate dehydrogenase (EC 1.1.1.95) [Homo sapiens PHGDH; Mus musculus Phgdh; Saccharomyces cerevisiae S288C SER33, SER3; Escherichia coli K-12 serA; Arabidopsis thaliana PGDH1, PGDH2, PGDH3; Bacillus subtilis subsp. subtilis str. 168 serA]; diiodophenylpyruvate reductase (EC 1.1.1.96): (S)-malate + NAD+ = oxaloacetate + NADH + H+
   note: natural substrates
   ids: KEGG R00342; MetaCyc MALATE-DEH-RXN,RXN-10813_WOP; SABIO-RK 113; BRENDA BR29300,BS188027
- malate dehydrogenase [NAD(P)+] (EC 1.1.1.299); malate dehydrogenase (EC 1.1.1.37) [Homo sapiens MDH1, MDH2, PHGDH; Mus musculus Mdh1, Mdh2; Saccharomyces cerevisiae S288C MDH2, MDH1, MDH3; Escherichia coli K-12 mdh; Arabidopsis thaliana MDH1, MDH2, MDH3, At1g53240, At3g15020, At3g47520, PMDH1, PMDH2; Bacillus subtilis subsp. subtilis str. 168 mdh]; L-2-hydroxycarboxylate dehydrogenase [NAD(P)+] (EC 1.1.1.375); glyoxylate reductase (NADP+) (EC 1.1.1.79) [Homo sapiens GRHPR; Mus musculus Grhpr; Saccharomyces cerevisiae S288C GOR1; Escherichia coli K-12 ghrA, ghrB; Arabidopsis thaliana GLYR1, GLYR2, HPR2, HPR3]; hydroxypyruvate reductase (EC 1.1.1.81) [Homo sapiens GRHPR; Mus musculus Grhpr; Saccharomyces cerevisiae S288C GOR1; Escherichia coli K-12 ghrA, ghrB; Arabidopsis thaliana HPR2, HPR3]; malate dehydrogenase (NADP+) (EC 1.1.1.82) [Arabidopsis thaliana At5g58330]: (S)-malate + NADP+ = oxaloacetate + NADPH + H+
   note: natural substrates
   ids: KEGG R00343; MetaCyc MALATE-DEHYDROGENASE-NADP+-RXN,RXN-10813; SABIO-RK 143; BRENDA BR29342,BS188648
- fumarate hydratase (EC 4.2.1.2) [Homo sapiens FH; Mus musculus Fh; Saccharomyces cerevisiae S288C FUM1; Escherichia coli K-12 fumA, fumB, fumC, fumD, fumE; Arabidopsis thaliana FUM1, FUM2; Bacillus subtilis subsp. subtilis str. 168 fumC]; (S)-2-methylmalate dehydratase (EC 4.2.1.34): (S)-malate = fumarate + H2O
   note: natural substrates
   ids: KEGG R01082; MetaCyc FUMHYDR-RXN; SABIO-RK 256; BRENDA BR3389
- 2-methylcitrate dehydratase (2-methyl-trans-aconitate forming) (EC 4.2.1.117); aconitate hydratase (EC 4.2.1.3) [Homo sapiens ACO1, ACO2; Mus musculus Aco1, Aco2; Saccharomyces cerevisiae S288C ACO1; Escherichia coli K-12 acnA, acnB, prpD; Arabidopsis thaliana ACO1, ACO2, ACO3; Bacillus subtilis subsp. subtilis str. 168 citB]; no enzyme assigned: citrate = cis-aconitate + H2O
   note: natural substrates
   ids: KEGG R01325; MetaCyc ACONITATEDEHYDR-RXN; SABIO-RK 268; BRENDA BR419
- citrate-CoA ligase (EC 6.2.1.18): ATP + citrate + CoA = ADP + phosphate + (3S)-citryl-CoA
   note: a part of multi-step reaction (see R00352, R01322+R00354); natural substrates
   ids: KEGG R01322; MetaCyc CITRATE--COA-LIGASE-RXN; BRENDA BR69
- citryl-CoA lyase (EC 4.1.3.34) [Escherichia coli K-12 citE]: (3S)-citryl-CoA = acetyl-CoA + oxaloacetate
   note: a part of multi-step reaction (see R00352, R01322+R00354); natural substrates
   ids: KEGG R00354; MetaCyc RXN-7929; BRENDA BR3376
Gene names in square brackets are Swiss-Prot proteins with that EC number.

Pathway: citric acid cycle (BRENDA pathway; reactions matched in BKMS-react)